Organism: Staphylococcus aureus (strain MW2)

Member: 7-cyano-7-deazaguanine synthase, gene queC (MW0674), UniProt Q7A1I5, EC 6.3.4.20
  7-carboxy-7-carbaguanine + NH4(+) + 2 ATP => 7-cyano-7-carbaguanine + 2 AMP + 2 diphosphate + 2 H(+) [RHEA:27982]
  7-carboxy-7-carbaguanine + ATP + H(+) => 7-carboxyadenylyl-7-carbaguanine + diphosphate [RHEA:85175]
  7-carboxyadenylyl-7-carbaguanine + NH4(+) => 7-amido-7-carbaguanine + AMP + 2 H(+) [RHEA:85179]
  7-amido-7-carbaguanine + ATP => 7-iminomethyladenylyl-7-carbaguanine + diphosphate [RHEA:85183]
  7-iminomethyladenylyl-7-carbaguanine => 7-cyano-7-carbaguanine + AMP + H(+) [RHEA:85187]
  Cofactors: Zn(2+)
  Function: Catalyzes the ATP-dependent conversion of 7-carboxy-7-deazaguanine (CDG) to 7-cyano-7-deazaguanine (preQ(0)).
  Evidence for the pathway: by sequence model

Pathway: 7-cyano-7-deazaguanine biosynthesis (purine metabolism) in Staphylococcus aureus (strain MW2).
